SERPINB1: pathway-derived functional interactions
Reactome functional interaction network. Organism: Homo sapiens.

SERPINB1 is acted on by [expression control] SPI1.